ModelSEED biochemistry: EC 1.16.5

2 reactions.

rxn16587 | Fe(III):ascorbate oxidorectuctase (electron-translocating) | L-Ascorbate + Fe+3 <=> 2 H+ + Ascorbate radical + Fe+2 | EC 1.16.5.1; KEGG R09739
rxn27371 | ascorbate ferrireductase (transmembrane) | L-Ascorbate [inside] + Fe+3 [outside] <=> 2 H+ [inside] + Ascorbate radical [inside] + Fe+2 [outside] | EC 1.16.5.1, 7.2.1.d; MetaCyc RXN-15598, TRANS-RXN-216; Rhea 30403, 30404, 30405, 30406; also called Fe(III):ascorbate oxidorectuctase (electron-translocating); cytochrome b561 (ambiguous)